Glyoxylate cycle in Helianthus annuus (Common sunflower)

Class: Carbohydrate metabolism

Sub-pathway: (S)-malate from isocitrate
Step 1 of 2: Isocitrate lyase, UniProt P20699, EC 4.1.3.1
  D-threo-isocitrate = glyoxylate + succinate [RHEA:13245]
  Cofactors: Mg(2+)
  Location: Glyoxysome
  Function: Involved in storage lipid mobilization during the growth of higher plant seedling.
  Evidence for the pathway: by similarity
